Glycerophospholipid Metabolism in an unnamed organism (part 2 of 2)
Subsystem of  (BioModels MODEL2408040001), a genome-scale metabolic model of an unnamed organism. It holds 218 reactions and 21 genes.

116. CDP-diacylglycerol synthetase (n-C18:1) (DASYN181), EC 2.7.7.41
   H+ + CTP + 1,2-dioctadec-11-enoyl-sn-glycerol 3-phosphate => Diphosphate + CDP-1,2-dioctadec-11-enoylglycerol  (cytoplasm)
   Genes: SCO5628

117. cardiolipin synthase II (n-C18:1) (CLPNSII181), EC 2.7.8.5
   Phosphatidylglycerol (dioctadec-11-enoyl, n-C18:1) + CDP-1,2-dioctadec-11-enoylglycerol => H+ + CMP + cardiolipin (tetraoctadec-11-enoyl, n-C18:1)  (cytoplasm)
   Genes: SCO1389

118. Phosphatidylglycerol synthase (n-C18:1) (PGSA181), EC 2.7.8.5
   Glycerol 3-phosphate + CDP-1,2-dioctadec-11-enoylglycerol => H+ + CMP + Phosphatidylglycerophosphate (dioctadec-11-enoyl, n-C18:1)  (cytoplasm)
   Genes: SCO5753

119. Phosphatidylinositol synthase (n-C18:1) (PINOS181)
   myo-Inositol + CDP-1,2-dioctadec-11-enoylglycerol => H+ + CMP + phosphatidylinositol (dioctadec-11-enoyl, n-C18:1)  (cytoplasm)
   Genes: SCO1527

120. Phosphatidylserine syntase (n-C18:1) (PSSA181), EC 2.7.8.8
   L-Serine + CDP-1,2-dioctadec-11-enoylglycerol => H+ + CMP + phosphatidylserine (dioctadec-11-enoyl, n-C18:1)  (cytoplasm)
   Genes: SCO6467

121. Phosphatidylserine decarboxylase (n-C18:1) (PSD181), EC 4.1.1.65
   H+ + phosphatidylserine (dioctadec-11-enoyl, n-C18:1) => CO2 + phosphatidylethanolamine (dioctadec-11-enoyl, n-C18:1)  (cytoplasm)
   Genes: SCO6468

122. Phosphatidate phosphatase (n-C18:1) (PAPA181), EC 3.1.3.4
   H2O + 1,2-dioctadec-11-enoyl-sn-glycerol 3-phosphate => Phosphate + 1,2-Diacyl-sn-glycerol (dioctadec-11-enoyl, n-C18:1)  (cytoplasm)

123. Triacylglycerol synthase (n-C18:1) (TAGS181), EC 2.3.1.20
   cis-octadec-11-enoyl-[acyl-carrier protein] (n-C18:1) + 1,2-Diacyl-sn-glycerol (dioctadec-11-enoyl, n-C18:1) => acyl carrier protein + Triacylglycerol (trioctadec-11-enoyl, n-C18:1)  (cytoplasm)

124. acylphosphatase (C18:1) (APH181), EC 3.6.1.7
   H2O + Octadecanoyl-phosphate (n-C18:1) => 2 H+ + Phosphate + octadecenoate (n-C18:1)  (cytoplasm)
   Genes: SCO5576

125. acyl-(acyl carrier protein):phosphate acyltransferase (ante-iso-C15:0) (ACPPATai150)
   H+ + Phosphate + Ante-isopentadecanoyl-ACP (ante-iso-C15:0ACP) => acyl carrier protein + Ante-isopentadecanoyl-phosphate (ante-iso-C15:0)  (cytoplasm)

126. acyl-phosphate:glycerol-3-phosphate acyltransferase (ante-iso-C15:0) (APG3PATai150)
   Glycerol 3-phosphate + Ante-isopentadecanoyl-phosphate (ante-iso-C15:0) => H+ + Phosphate + 1-ante-isopentadecanoyl-sn-glycerol 3-phosphate  (cytoplasm)

127. 1-pentadecanoyl-sn-glycerol 3-phosphate O-acyltransferase (ante-iso-C15:0) (AGPATai150), EC 2.3.1.51
   Ante-isopentadecanoyl-ACP (ante-iso-C15:0ACP) + 1-ante-isopentadecanoyl-sn-glycerol 3-phosphate => acyl carrier protein + 1,2-diante-isopentadecanoyl-sn-glycerol 3-phosphate  (cytoplasm)
   Genes: SCO0920 or SCO1085 or SCO1228 or SCO1566 or SCO1759 or SCO2122

128. CDP-diacylglycerol synthetase (ante-iso-C15:0) (DASYNai150), EC 2.7.7.41
   H+ + CTP + 1,2-diante-isopentadecanoyl-sn-glycerol 3-phosphate => Diphosphate + CDP-1,2-diante-isopentadecanoylglycerol  (cytoplasm)
   Genes: SCO5628

129. cardiolipin synthase II (ante-iso-C15:0) (CLPNSIIai150), EC 2.7.8.5
   Phosphatidylglycerol (diante-isopentadecanoyl, ante-iso-C15:0) + CDP-1,2-diante-isopentadecanoylglycerol => H+ + CMP + cardiolipin (ante-isotetrapentadecanoyl, ante-iso-C15:0)  (cytoplasm)
   Genes: SCO1389

130. Phosphatidylglycerol synthase (ante-iso-C15:0) (PGSAai150), EC 2.7.8.5
   Glycerol 3-phosphate + CDP-1,2-diante-isopentadecanoylglycerol => H+ + CMP + Phosphatidylglycerophosphate (diante-isopentadecanoyl, ante-iso-C15:0)  (cytoplasm)
   Genes: SCO5753

131. Phosphatidylinositol synthase (ante-iso-C15:0) (PINOSai150)
   myo-Inositol + CDP-1,2-diante-isopentadecanoylglycerol => H+ + CMP + phosphatidylinositol (diante-isopentadecanoyl, ante-iso-C15:0)  (cytoplasm)
   Genes: SCO1527

132. Phosphatidylserine syntase (ante-iso-C15:0) (PSSAai150), EC 2.7.8.8
   L-Serine + CDP-1,2-diante-isopentadecanoylglycerol => H+ + CMP + phosphatidylserine (diante-isopentadecanoyl, ante-iso-C15:0)  (cytoplasm)
   Genes: SCO6467

133. Phosphatidylserine decarboxylase (ante-iso-C15:0) (PSDai150), EC 4.1.1.65
   H+ + phosphatidylserine (diante-isopentadecanoyl, ante-iso-C15:0) => CO2 + phosphatidylethanolamine (diante-isopentadecanoyl, ante-iso-C15:0)  (cytoplasm)
   Genes: SCO6468

134. Phosphatidate phosphatase (ante-iso-C15:0) (PAPAai150), EC 3.1.3.4
   H2O + 1,2-diante-isopentadecanoyl-sn-glycerol 3-phosphate => Phosphate + 1,2-Diacyl-sn-glycerol (diante-isopentadecanoyl, ante-iso-C15:0)  (cytoplasm)

135. Triacylglycerol synthase (ante-iso-C15:0) (TAGSai150), EC 2.3.1.20
   Ante-isopentadecanoyl-ACP (ante-iso-C15:0ACP) + 1,2-Diacyl-sn-glycerol (diante-isopentadecanoyl, ante-iso-C15:0) => acyl carrier protein + Triacylglycerol (triante-isopentadecanoyl, ante-iso-C15:0)  (cytoplasm)

136. acylphosphatase (ante-iso-C15:0) (APHai150), EC 3.6.1.7
   H2O + Ante-isopentadecanoyl-phosphate (ante-iso-C15:0) => 2 H+ + Phosphate + Ante-isopentadecanoate (ante-iso-C15:0)  (cytoplasm)
   Genes: SCO5576

137. acyl-(acyl carrier protein):phosphate acyltransferase (ante-iso-C17:0) (ACPPATai170)
   H+ + Phosphate + Ante-isoheptadecanoyl-ACP (ante-iso-C17:0ACP) => acyl carrier protein + Ante-isoheptadecanoyl-phosphate (ante-iso-C17:0)  (cytoplasm)

138. acyl-phosphate:glycerol-3-phosphate acyltransferase (ante-iso-C17:0) (APG3PATai170)
   Glycerol 3-phosphate + Ante-isoheptadecanoyl-phosphate (ante-iso-C17:0) => H+ + Phosphate + 1-ante-isoheptadecanoyl-sn-glycerol 3-phosphate  (cytoplasm)

139. 1-heptadecanoyl-sn-glycerol 3-phosphate O-acyltransferase (ante-iso-C17:0) (AGPATai170), EC 2.3.1.51
   Ante-isoheptadecanoyl-ACP (ante-iso-C17:0ACP) + 1-ante-isoheptadecanoyl-sn-glycerol 3-phosphate => acyl carrier protein + 1,2-diante-isoheptadecanoyl-sn-glycerol 3-phosphate  (cytoplasm)
   Genes: SCO0920 or SCO1085 or SCO1228 or SCO1566 or SCO1759 or SCO2122

140. CDP-diacylglycerol synthetase (ante-iso-C17:0) (DASYNai170), EC 2.7.7.41
   H+ + CTP + 1,2-diante-isoheptadecanoyl-sn-glycerol 3-phosphate => Diphosphate + CDP-1,2-diante-isoheptadecanoylglycerol  (cytoplasm)
   Genes: SCO5628

141. cardiolipin synthase II (ante-iso-C17:0) (CLPNSIIai170), EC 2.7.8.5
   Phosphatidylglycerol (diante-isoheptadecanoyl, ante-iso-C17:0) + CDP-1,2-diante-isoheptadecanoylglycerol => H+ + CMP + cardiolipin (ante-isotetraheptadecanoyl, ante-iso-C17:0)  (cytoplasm)
   Genes: SCO1389

142. Phosphatidylglycerol synthase (ante-iso-C17:0) (PGSAai170), EC 2.7.8.5
   Glycerol 3-phosphate + CDP-1,2-diante-isoheptadecanoylglycerol => H+ + CMP + Phosphatidylglycerophosphate (diante-isoheptadecanoyl, ante-iso-C17:0)  (cytoplasm)
   Genes: SCO5753

143. Phosphatidylinositol synthase (ante-iso-C17:0) (PINOSai170)
   myo-Inositol + CDP-1,2-diante-isoheptadecanoylglycerol => H+ + CMP + phosphatidylinositol (diante-isoheptadecanoyl, ante-iso-C17:0)  (cytoplasm)
   Genes: SCO1527

144. Phosphatidylserine syntase (ante-iso-C17:0) (PSSAai170), EC 2.7.8.8
   L-Serine + CDP-1,2-diante-isoheptadecanoylglycerol => H+ + CMP + phosphatidylserine (diante-isoheptadecanoyl, ante-iso-C17:0)  (cytoplasm)
   Genes: SCO6467

145. Phosphatidylserine decarboxylase (ante-iso-C17:0) (PSDai170), EC 4.1.1.65
   H+ + phosphatidylserine (diante-isoheptadecanoyl, ante-iso-C17:0) => CO2 + phosphatidylethanolamine (diante-isoheptadecanoyl, ante-iso-C17:0)  (cytoplasm)
   Genes: SCO6468

146. Phosphatidate phosphatase (ante-iso-C17:0) (PAPAai170), EC 3.1.3.4
   H2O + 1,2-diante-isoheptadecanoyl-sn-glycerol 3-phosphate => Phosphate + 1,2-Diacyl-sn-glycerol (diante-isoheptadecanoyl, ante-iso-C17:0)  (cytoplasm)

147. Triacylglycerol synthase (ante-iso-C17:0) (TAGSai170), EC 2.3.1.20
   Ante-isoheptadecanoyl-ACP (ante-iso-C17:0ACP) + 1,2-Diacyl-sn-glycerol (diante-isoheptadecanoyl, ante-iso-C17:0) => acyl carrier protein + Triacylglycerol (triante-isoheptadecanoyl, ante-iso-C17:0)  (cytoplasm)

148. acylphosphatase (ante-iso-C17:0) (APHai170), EC 3.6.1.7
   H2O + Ante-isoheptadecanoyl-phosphate (ante-iso-C17:0) => 2 H+ + Phosphate + Ante-isoheptadecanoate (ante-iso-C17:0)  (cytoplasm)
   Genes: SCO5576

149. acyl-(acyl carrier protein):phosphate acyltransferase (iso-C14:0) (ACPPATi140)
   H+ + Phosphate + Isomyristoyl-ACP (iso-C14:0ACP) => acyl carrier protein + Isotetradecanoyl-phosphate (iso-C14:0)  (cytoplasm)

150. acyl-phosphate:glycerol-3-phosphate acyltransferase (iso-C14:0) (APG3PATi140)
   Glycerol 3-phosphate + Isotetradecanoyl-phosphate (iso-C14:0) => H+ + Phosphate + 1-isotetradecanoyl-sn-glycerol 3-phosphate  (cytoplasm)

151. 1-tetradecanoyl-sn-glycerol 3-phosphate O-acyltransferase (iso-C14:0) (AGPATi140), EC 2.3.1.51
   Isomyristoyl-ACP (iso-C14:0ACP) + 1-isotetradecanoyl-sn-glycerol 3-phosphate => acyl carrier protein + 1,2-diisotetradecanoyl-sn-glycerol 3-phosphate  (cytoplasm)
   Genes: SCO0920 or SCO1085 or SCO1228 or SCO1566 or SCO1759 or SCO2122

152. CDP-diacylglycerol synthetase (iso-C14:0) (DASYNi140), EC 2.7.7.41
   H+ + CTP + 1,2-diisotetradecanoyl-sn-glycerol 3-phosphate => Diphosphate + CDP-1,2-diisotetradecanoylglycerol  (cytoplasm)
   Genes: SCO5628

153. cardiolipin synthase II (iso-C14:0) (CLPNSIIi140), EC 2.7.8.5
   Phosphatidylglycerol (diisotetradecanoyl, iso-C14:0) + CDP-1,2-diisotetradecanoylglycerol => H+ + CMP + cardiolipin (isotetratetradecanoyl, iso-C14:0)  (cytoplasm)
   Genes: SCO1389

154. Phosphatidylglycerol synthase (iso-C14:0) (PGSAi140), EC 2.7.8.5
   Glycerol 3-phosphate + CDP-1,2-diisotetradecanoylglycerol => H+ + CMP + Phosphatidylglycerophosphate (diisotetradecanoyl, iso-C14:0)  (cytoplasm)
   Genes: SCO5753

155. Phosphatidylinositol synthase (iso-C14:0) (PINOSi140)
   myo-Inositol + CDP-1,2-diisotetradecanoylglycerol => H+ + CMP + phosphatidylinositol (diisotetradecanoyl, iso-C14:0)  (cytoplasm)
   Genes: SCO1527

156. Phosphatidylserine syntase (iso-C14:0) (PSSAi140), EC 2.7.8.8
   L-Serine + CDP-1,2-diisotetradecanoylglycerol => H+ + CMP + phosphatidylserine (diisotetradecanoyl, iso-C14:0)  (cytoplasm)
   Genes: SCO6467

157. Phosphatidylserine decarboxylase (iso-C14:0) (PSDi140), EC 4.1.1.65
   H+ + phosphatidylserine (diisotetradecanoyl, iso-C14:0) => CO2 + phosphatidylethanolamine (diisotetradecanoyl, iso-C14:0)  (cytoplasm)
   Genes: SCO6468

158. Phosphatidate phosphatase (iso-C14:0) (PAPAi140), EC 3.1.3.4
   H2O + 1,2-diisotetradecanoyl-sn-glycerol 3-phosphate => Phosphate + 1,2-Diacyl-sn-glycerol (diisotetradecanoyl, iso-C14:0)  (cytoplasm)

159. Triacylglycerol synthase (iso-C14:0) (TAGSi140), EC 2.3.1.20
   Isomyristoyl-ACP (iso-C14:0ACP) + 1,2-Diacyl-sn-glycerol (diisotetradecanoyl, iso-C14:0) => acyl carrier protein + Triacylglycerol (triisotetradecanoyl, iso-C14:0)  (cytoplasm)

160. acylphosphatase (iso-C14:0) (APHi140), EC 3.6.1.7
   H2O + Isotetradecanoyl-phosphate (iso-C14:0) => 2 H+ + Phosphate + Isotetradecanoate (iso-C14:0)  (cytoplasm)
   Genes: SCO5576

161. acyl-(acyl carrier protein):phosphate acyltransferase (iso-C15:0) (ACPPATi150)
   H+ + Phosphate + Isopentadecanoyl-ACP (iso-C15:0ACP) => acyl carrier protein + Isopentadecanoyl-phosphate (iso-C15:0)  (cytoplasm)

162. acyl-phosphate:glycerol-3-phosphate acyltransferase (iso-C15:0) (APG3PATi150)
   Glycerol 3-phosphate + Isopentadecanoyl-phosphate (iso-C15:0) => H+ + Phosphate + 1-isopentadecanoyl-sn-glycerol 3-phosphate  (cytoplasm)

163. 1-pentadecanoyl-sn-glycerol 3-phosphate O-acyltransferase (iso-C15:0) (AGPATi150), EC 2.3.1.51
   Isopentadecanoyl-ACP (iso-C15:0ACP) + 1-isopentadecanoyl-sn-glycerol 3-phosphate => acyl carrier protein + 1,2-diisopentadecanoyl-sn-glycerol 3-phosphate  (cytoplasm)
   Genes: SCO0920 or SCO1085 or SCO1228 or SCO1566 or SCO1759 or SCO2122

164. CDP-diacylglycerol synthetase (iso-C15:0) (DASYNi150), EC 2.7.7.41
   H+ + CTP + 1,2-diisopentadecanoyl-sn-glycerol 3-phosphate => Diphosphate + CDP-1,2-diisopentadecanoylglycerol  (cytoplasm)
   Genes: SCO5628

165. cardiolipin synthase II (iso-C15:0) (CLPNSIIi150), EC 2.7.8.5
   Phosphatidylglycerol (diisopentadecanoyl, iso-C15:0) + CDP-1,2-diisopentadecanoylglycerol => H+ + CMP + cardiolipin (isotetrapentadecanoyl, iso-C15:0)  (cytoplasm)
   Genes: SCO1389

166. Phosphatidylglycerol synthase (iso-C15:0) (PGSAi150), EC 2.7.8.5
   Glycerol 3-phosphate + CDP-1,2-diisopentadecanoylglycerol => H+ + CMP + Phosphatidylglycerophosphate (diisopentadecanoyl, iso-C15:0)  (cytoplasm)
   Genes: SCO5753

167. Phosphatidylinositol synthase (iso-C15:0) (PINOSi150)
   myo-Inositol + CDP-1,2-diisopentadecanoylglycerol => H+ + CMP + phosphatidylinositol (diisopentadecanoyl, iso-C15:0)  (cytoplasm)
   Genes: SCO1527

168. Phosphatidylserine syntase (iso-C15:0) (PSSAi150), EC 2.7.8.8
   L-Serine + CDP-1,2-diisopentadecanoylglycerol => H+ + CMP + phosphatidylserine (diisopentadecanoyl, iso-C15:0)  (cytoplasm)
   Genes: SCO6467

169. Phosphatidylserine decarboxylase (iso-C15:0) (PSDi150), EC 4.1.1.65
   H+ + phosphatidylserine (diisopentadecanoyl, iso-C15:0) => CO2 + phosphatidylethanolamine (diisopentadecanoyl, iso-C15:0)  (cytoplasm)
   Genes: SCO6468

170. Phosphatidate phosphatase (iso-C15:0) (PAPAi150), EC 3.1.3.4
   H2O + 1,2-diisopentadecanoyl-sn-glycerol 3-phosphate => Phosphate + 1,2-Diacyl-sn-glycerol (diisopentadecanoyl, iso-C15:0)  (cytoplasm)

171. Triacylglycerol synthase (iso-C15:0) (TAGSi150), EC 2.3.1.20
   Isopentadecanoyl-ACP (iso-C15:0ACP) + 1,2-Diacyl-sn-glycerol (diisopentadecanoyl, iso-C15:0) => acyl carrier protein + Triacylglycerol (triisopentadecanoyl, iso-C15:0)  (cytoplasm)

172. acylphosphatase (iso-C15:0) (APHi150), EC 3.6.1.7
   H2O + Isopentadecanoyl-phosphate (iso-C15:0) => 2 H+ + Phosphate + Isopentadecanoate (iso-C15:0)  (cytoplasm)
   Genes: SCO5576

173. acyl-(acyl carrier protein):phosphate acyltransferase (iso-C16:0) (ACPPATi160)
   H+ + Phosphate + Isopalmitoyl-ACP (iso-C16:0ACP) => acyl carrier protein + Isohexadecanoyl-phosphate (n-C16:0)  (cytoplasm)

174. acyl-phosphate:glycerol-3-phosphate acyltransferase (iso-C16:0) (APG3PATi160)
   Glycerol 3-phosphate + Isohexadecanoyl-phosphate (n-C16:0) => H+ + Phosphate + 1-isohexadecanoyl-sn-glycerol 3-phosphate  (cytoplasm)

175. 1-hexadecanoyl-sn-glycerol 3-phosphate O-acyltransferase (iso-C16:0) (AGPATi160), EC 2.3.1.51
   Isopalmitoyl-ACP (iso-C16:0ACP) + 1-isohexadecanoyl-sn-glycerol 3-phosphate => acyl carrier protein + 1,2-diisohexadecanoyl-sn-glycerol 3-phosphate  (cytoplasm)
   Genes: SCO0920 or SCO1085 or SCO1228 or SCO1566 or SCO1759 or SCO2122

176. CDP-diacylglycerol synthetase (iso-C16:0) (DASYNi160), EC 2.7.7.41
   H+ + CTP + 1,2-diisohexadecanoyl-sn-glycerol 3-phosphate => Diphosphate + CDP-1,2-diisohexadecanoylglycerol  (cytoplasm)
   Genes: SCO5628

177. cardiolipin synthase II (iso-C16:0) (CLPNSIIi160), EC 2.7.8.5
   Phosphatidylglycerol (diisohexadecanoyl, iso-C16:0) + CDP-1,2-diisohexadecanoylglycerol => H+ + CMP + cardiolipin (isotetrahexadecanoyl, iso-C16:0)  (cytoplasm)
   Genes: SCO1389

178. Phosphatidylglycerol synthase (iso-C16:0) (PGSAi160), EC 2.7.8.5
   Glycerol 3-phosphate + CDP-1,2-diisohexadecanoylglycerol => H+ + CMP + Phosphatidylglycerophosphate (diisohexadecanoyl, iso-C16:0)  (cytoplasm)
   Genes: SCO5753

179. Phosphatidylinositol synthase (iso-C16:0) (PINOSi160)
   myo-Inositol + CDP-1,2-diisohexadecanoylglycerol => H+ + CMP + phosphatidylinositol (diisohexadecanoyl, iso-C16:0)  (cytoplasm)
   Genes: SCO1527

180. Phosphatidylserine syntase (iso-C16:0) (PSSAi160), EC 2.7.8.8
   L-Serine + CDP-1,2-diisohexadecanoylglycerol => H+ + CMP + phosphatidylserine (diisohexadecanoyl, iso-C16:0)  (cytoplasm)
   Genes: SCO6467

181. Phosphatidylserine decarboxylase (iso-C16:0) (PSDi160), EC 4.1.1.65
   H+ + phosphatidylserine (diisohexadecanoyl, iso-C16:0) => CO2 + phosphatidylethanolamine (diisohexadecanoyl, iso-C16:0)  (cytoplasm)
   Genes: SCO6468

182. Phosphatidate phosphatase (iso-C16:0) (PAPAi160), EC 3.1.3.4
   H2O + 1,2-diisohexadecanoyl-sn-glycerol 3-phosphate => Phosphate + 1,2-Diacyl-sn-glycerol (diisohexadecanoyl, iso-C16:0)  (cytoplasm)

183. Triacylglycerol synthase (iso-C16:0) (TAGSi160), EC 2.3.1.20
   Isopalmitoyl-ACP (iso-C16:0ACP) + 1,2-Diacyl-sn-glycerol (diisohexadecanoyl, iso-C16:0) => acyl carrier protein + Triacylglycerol (triisohexadecanoyl, iso-C16:0)  (cytoplasm)

184. acylphosphatase (iso-C16:0) (APHi160), EC 3.6.1.7
   H2O + Isohexadecanoyl-phosphate (n-C16:0) => 2 H+ + Phosphate + Isohexadecanoate (n-C16:0)  (cytoplasm)
   Genes: SCO5576

185. acyl-(acyl carrier protein):phosphate acyltransferase (iso-C17:0) (ACPPATi170)
   H+ + Phosphate + Isoheptadecanoyl-ACP (iso-C17:0ACP) => acyl carrier protein + Isoheptadecanoyl-phosphate (iso-C17:0)  (cytoplasm)

186. acyl-phosphate:glycerol-3-phosphate acyltransferase (iso-C17:0) (APG3PATi170)
   Glycerol 3-phosphate + Isoheptadecanoyl-phosphate (iso-C17:0) => H+ + Phosphate + 1-isoheptadecanoyl-sn-glycerol 3-phosphate  (cytoplasm)

187. 1-heptadecanoyl-sn-glycerol 3-phosphate O-acyltransferase (iso-C17:0) (AGPATi170), EC 2.3.1.51
   Isoheptadecanoyl-ACP (iso-C17:0ACP) + 1-isoheptadecanoyl-sn-glycerol 3-phosphate => acyl carrier protein + 1,2-diisoheptadecanoyl-sn-glycerol 3-phosphate  (cytoplasm)
   Genes: SCO0920 or SCO1085 or SCO1228 or SCO1566 or SCO1759 or SCO2122

188. CDP-diacylglycerol synthetase (iso-C17:0) (DASYNi170), EC 2.7.7.41
   H+ + CTP + 1,2-diisoheptadecanoyl-sn-glycerol 3-phosphate => Diphosphate + CDP-1,2-diisoheptadecanoylglycerol  (cytoplasm)
   Genes: SCO5628

189. cardiolipin synthase II (iso-C17:0) (CLPNSIIi170), EC 2.7.8.5
   Phosphatidylglycerol (diisoheptadecanoyl, iso-C17:0) + CDP-1,2-diisoheptadecanoylglycerol => H+ + CMP + cardiolipin (isotetraheptadecanoyl, iso-C17:0)  (cytoplasm)
   Genes: SCO1389

190. Phosphatidylglycerol synthase (iso-C17:0) (PGSAi170), EC 2.7.8.5
   Glycerol 3-phosphate + CDP-1,2-diisoheptadecanoylglycerol => H+ + CMP + Phosphatidylglycerophosphate (diisoheptadecanoyl, iso-C17:0)  (cytoplasm)
   Genes: SCO5753

191. Phosphatidylinositol synthase (iso-C17:0) (PINOSi170)
   myo-Inositol + CDP-1,2-diisoheptadecanoylglycerol => H+ + CMP + phosphatidylinositol (diisoheptadecanoyl, iso-C17:0)  (cytoplasm)
   Genes: SCO1527

192. Phosphatidylserine syntase (iso-C17:0) (PSSAi170), EC 2.7.8.8
   L-Serine + CDP-1,2-diisoheptadecanoylglycerol => H+ + CMP + phosphatidylserine (diisoheptadecanoyl, iso-C17:0)  (cytoplasm)
   Genes: SCO6467

193. Phosphatidylserine decarboxylase (iso-C17:0) (PSDi170), EC 4.1.1.65
   H+ + phosphatidylserine (diisoheptadecanoyl, iso-C17:0) => CO2 + phosphatidylethanolamine (diisoheptadecanoyl, iso-C17:0)  (cytoplasm)
   Genes: SCO6468

194. Phosphatidate phosphatase (iso-C17:0) (PAPAi170), EC 3.1.3.4
   H2O + 1,2-diisoheptadecanoyl-sn-glycerol 3-phosphate => Phosphate + 1,2-Diacyl-sn-glycerol (diisoheptadecanoyl, iso-C17:0)  (cytoplasm)

195. Triacylglycerol synthase (iso-C17:0) (TAGSi170), EC 2.3.1.20
   Isoheptadecanoyl-ACP (iso-C17:0ACP) + 1,2-Diacyl-sn-glycerol (diisoheptadecanoyl, iso-C17:0) => acyl carrier protein + Triacylglycerol (triisoheptadecanoyl, iso-C17:0)  (cytoplasm)

196. acylphosphatase (iso-C17:0) (APHi170), EC 3.6.1.7
   H2O + Isoheptadecanoyl-phosphate (iso-C17:0) => 2 H+ + Phosphate + Isoheptadecanoate (iso-C17:0)  (cytoplasm)
   Genes: SCO5576

197. acyl-(acyl carrier protein):phosphate acyltransferase (iso-C18:0) (ACPPATi180)
   H+ + Phosphate + Isooctadecanoyl-ACP (iso-C18:0ACP) => acyl carrier protein + Isooctadecanoyl-phosphate (n-C18:0)  (cytoplasm)

198. acyl-phosphate:glycerol-3-phosphate acyltransferase (iso-C18:0) (APG3PATi180)
   Glycerol 3-phosphate + Isooctadecanoyl-phosphate (n-C18:0) => H+ + Phosphate + 1-isooctadecanoyl-sn-glycerol 3-phosphate  (cytoplasm)

199. 1-octadecanoyl-sn-glycerol 3-phosphate O-acyltransferase (iso-C18:0) (AGPATi180), EC 2.3.1.51
   Isooctadecanoyl-ACP (iso-C18:0ACP) + 1-isooctadecanoyl-sn-glycerol 3-phosphate => acyl carrier protein + 1,2-diisooctadecanoyl-sn-glycerol 3-phosphate  (cytoplasm)
   Genes: SCO0920 or SCO1085 or SCO1228 or SCO1566 or SCO1759 or SCO2122

200. CDP-diacylglycerol synthetase (iso-C18:0) (DASYNi180), EC 2.7.7.41
   H+ + CTP + 1,2-diisooctadecanoyl-sn-glycerol 3-phosphate => Diphosphate + CDP-1,2-diisooctadecanoylglycerol  (cytoplasm)
   Genes: SCO5628

201. cardiolipin synthase II (iso-C18:0) (CLPNSIIi180), EC 2.7.8.5
   Phosphatidylglycerol (diisooctadecanoyl, iso-C18:0) + CDP-1,2-diisooctadecanoylglycerol => H+ + CMP + cardiolipin (isotetraoctadecanoyl, iso-C18:0)  (cytoplasm)
   Genes: SCO1389

202. Phosphatidylglycerol synthase (iso-C18:0) (PGSAi180), EC 2.7.8.5
   Glycerol 3-phosphate + CDP-1,2-diisooctadecanoylglycerol => H+ + CMP + Phosphatidylglycerophosphate (diisooctadecanoyl, iso-C18:0)  (cytoplasm)
   Genes: SCO5753

203. Phosphatidylinositol synthase (iso-C18:0) (PINOSi180)
   myo-Inositol + CDP-1,2-diisooctadecanoylglycerol => H+ + CMP + phosphatidylinositol (diisooctadecanoyl, iso-C18:0)  (cytoplasm)
   Genes: SCO1527

204. Phosphatidylserine syntase (iso-C18:0) (PSSAi180), EC 2.7.8.8
   L-Serine + CDP-1,2-diisooctadecanoylglycerol => H+ + CMP + phosphatidylserine (diisooctadecanoyl, iso-C18:0)  (cytoplasm)
   Genes: SCO6467

205. Phosphatidylserine decarboxylase (iso-C18:0) (PSDi180), EC 4.1.1.65
   H+ + phosphatidylserine (diisooctadecanoyl, iso-C18:0) => CO2 + phosphatidylethanolamine (diisooctadecanoyl, iso-C18:0)  (cytoplasm)
   Genes: SCO6468

206. Phosphatidate phosphatase (iso-C18:0) (PAPAi180), EC 3.1.3.4
   H2O + 1,2-diisooctadecanoyl-sn-glycerol 3-phosphate => Phosphate + 1,2-Diacyl-sn-glycerol (diisooctadecanoyl, iso-C18:0)  (cytoplasm)

207. Triacylglycerol synthase (iso-C18:0) (TAGSi180), EC 2.3.1.20
   Isooctadecanoyl-ACP (iso-C18:0ACP) + 1,2-Diacyl-sn-glycerol (diisooctadecanoyl, iso-C18:0) => acyl carrier protein + Triacylglycerol (triisooctadecanoyl, iso-C18:0)  (cytoplasm)

208. acylphosphatase (iso-C18:0) (APHi180), EC 3.6.1.7
   H2O + Isooctadecanoyl-phosphate (n-C18:0) => 2 H+ + Phosphate + Isooctadecanoate (n-C18:0)  (cytoplasm)
   Genes: SCO5576

209. Glycerophosphodiester phosphodiesterase (Glycerophosphocholine) (GPDDA1), EC 3.1.4.46
   H2O + sn-Glycero-3-phosphocholine => H+ + Glycerol 3-phosphate + Choline  (cytoplasm)
   Genes: SCO1090 or SCO1419 or SCO3976 or SCO5661

210. Glycerophosphodiester phosphodiesterase (Glycerophosphocholine) (GPDDA1e), EC 3.1.4.46
   H2O + sn-Glycero-3-phosphocholine => H+ + Choline + Glycerol 3-phosphate  (extracellular)
   Genes: SCO1565 or SCO1968 or SCO7550

211. Glycerophosphodiester phosphodiesterase (Glycerophosphoethanolamine) (GPDDA2), EC 3.1.4.46
   H2O + sn-Glycero-3-phosphoethanolamine => H+ + Glycerol 3-phosphate + Ethanolamine  (cytoplasm)
   Genes: SCO1090 or SCO1419 or SCO3976 or SCO5661

212. Glycerophosphodiester phosphodiesterase (Glycerophosphoethanolamine) (GPDDA2e), EC 3.1.4.46
   H2O + sn-Glycero-3-phosphoethanolamine => H+ + Ethanolamine + Glycerol 3-phosphate  (extracellular)
   Genes: SCO1565 or SCO1968 or SCO7550

213. Glycerophosphodiester phosphodiesterase (Glycerophosphoserine) (GPDDA3), EC 3.1.4.46
   H2O + Glycerophosphoserine => H+ + Glycerol 3-phosphate + L-Serine  (cytoplasm)
   Genes: SCO1090 or SCO1419 or SCO3976 or SCO5661

214. Glycerophosphodiester phosphodiesterase (Glycerophosphoserine) (GPDDA3e), EC 3.1.4.46
   H2O + Glycerophosphoserine => H+ + Glycerol 3-phosphate + L-Serine  (extracellular)
   Genes: SCO1565 or SCO1968 or SCO7550

215. Glycerophosphodiester phosphodiesterase (Glycerophosphoglycerol) (GPDDA4), EC 3.1.4.46
   H2O + Glycerophosphoglycerol => H+ + Glycerol + Glycerol 3-phosphate  (cytoplasm)
   Genes: SCO1090 or SCO1419 or SCO3976 or SCO5661

216. Glycerophosphodiester phosphodiesterase (Glycerophosphoglycerol) (GPDDA4e), EC 3.1.4.46
   H2O + Glycerophosphoglycerol => H+ + Glycerol + Glycerol 3-phosphate  (extracellular)
   Genes: SCO1565 or SCO1968 or SCO7550

217. Glycerophosphodiester phosphodiesterase (Glycerophosphoinositol) (GPDDA5), EC 3.1.4.46
   H2O + sn-Glycero-3-phospho-1-inositol => H+ + Glycerol 3-phosphate + myo-Inositol  (cytoplasm)
   Genes: SCO1090 or SCO1419 or SCO3976 or SCO5661

218. Glycerophosphodiester phosphodiesterase (Glycerophosphoinositol) (GPDDA5e), EC 3.1.4.46
   H2O + sn-Glycero-3-phospho-1-inositol => H+ + Glycerol 3-phosphate + myo-Inositol  (extracellular)
   Genes: SCO1565 or SCO1968 or SCO7550